MNXR197945: 2-Hydroxy-6-oxo-6-(4'-chlorophenyl)-hexa-2,4-dienoate benzoylhydrolase

Reaction: (2E)-2-hydroxypenta-2,4-dienoate + 4-chlorobenzoate + H(+) = 2-Hydroxy-6-oxo-6-(4'-chlorophenyl)-hexa-2,4-dienoate + H2O
Mass and charge balanced.
Compounds:
- (2E)-2-hydroxypenta-2,4-dienoate (MNXM1107795; chebi:60886), C5H5O3, charge -1, SMILES C=C/C=C(/O)C(=O)[O-]
- 4-chlorobenzoate (MNXM1459; chebi:17861), C7H4ClO2, charge -1, SMILES O=C([O-])C1=CC=C(Cl)C=C1
- H(+) (MNXM1; mnx:PROTON), H, charge 1, SMILES [H+]
- 2-Hydroxy-6-oxo-6-(4'-chlorophenyl)-hexa-2,4-dienoate (MNXM1364473; seedM:cpd03993), C12H8ClO4, charge -1, SMILES O=C([O-])C(=O)C=CCC(=O)C1=CC=C(Cl)C=C1
- H2O (WATER; mnx:WATER), H2O, charge 0, SMILES [H]O[H]
EC numbers: 3.7.1.8 (2,6-dioxo-6-phenylhexa-3-enoate hydrolase)

The same reaction in each source database:
- ModelSEED rxn03660 (2-Hydroxy-6-oxo-6-(4'-chlorophenyl)-hexa-2,4-dienoate benzoylhydrolase; 2-Hydroxy-6-oxo-6-(4'-chlorophenyl)-hexa-2,4-dienoate; R05359; benzoylhydrolase): H2O + 2-Hydroxy-6-oxo-6-(4'-chlorophenyl)-hexa-2,4-dienoate = H+ + Oxopent-4-enoate + 4-Chlorobenzoate
